3-(6-isobutyl-9-methoxy-1,4-dioxo-1,2,3,4,6,7,12,12a-octahydropyrazino(1',2'-1,6)pyrido(3,4-b)indol-3-yl)propionic acid tert-butyl ester
Rattus norvegicus, Comparative Toxicogenomics Database, MeSH C541506

Interactions in context:
- [3-(6-isobutyl-9-methoxy-1,4-dioxo-1,2,3,4,6,7,12,12a-octahydropyrazino(1',2'-1,6)pyrido(3,4-b)indol-3-yl)propionic acid tert-butyl ester results in decreased activity of ABCG2 protein] which results in decreased secretion of diferuloylputrescine metabolite (PMID 20089784)
